Activated, voltage-gated sodium channel leads to Activated, membrane depolarization
Key event relationship 1457, AOP-Wiki
Upstream event: Activated, voltage-gated sodium channel
Downstream event: Activated, membrane depolarization

Part of:
- Molecular events lead to epilepsy (AOP 215)
- presynaptic neuron 1 activation to epilepsy (AOP 230)